Conserved molecular pathways underlying biting in two divergent mosquito genera
Conserved molecular pathways underlying biting in two divergent mosquito genera. Alden Siperstein, et al. Evol Appl. 2022 May;15(5):878-890. PMC9108309, F3

Citric Acid (TCA) cycle. Dashed outlines, significantly enriched KEGG pathways in Cx. pipiens: red, upregulated in Pipiens; blue, upregulated in Molestus; arrows indicate tracks from/to/within pathways. Pathway numeric labels correspond to those in Table and Figure . Red dots and circle, upregulated in Pipiens; blue dot, upregulated in Molestus
